Spermidine biosynthesis in Clostridium botulinum (strain Eklund 17B / Type B)

Class: Amine and polyamine biosynthesis

Sub-pathway: spermidine from putrescine
Step 1 of 1: Polyamine aminopropyltransferase, gene speE (CLL_A1013), UniProt B2TMY2, EC 2.5.1.16
  S-adenosyl 3-(methylsulfanyl)propylamine + putrescine = S-methyl-5'-thioadenosine + spermidine + H(+) [RHEA:12721]
  Location: Cytoplasm
  Function: Catalyzes the irreversible transfer of a propylamine group from the amino donor S-adenosylmethioninamine (decarboxy-AdoMet) to putrescine (1,4-diaminobutane) to yield spermidine.
  Evidence for the pathway: by sequence model
